# heavy drinking
Organism: Homo sapiens
Source: DisGeNet, disease

Members (5):
GGTLC1, GHRL, GRIK1, HTR3A, PON1